Automatic matches of the figure's words to Homo sapiens gene names (unchecked): PDCD1, RPL17, CD274, RASA1, RGS6

Caption: KEGG pathway Analysis for known target genes of Nitroglycerin. (i). diagram shows target genes and associated diseases. Identification showed nine groups between target genes and disease connection such as: (1) Glioma (EGFR, HRAS, MAPK3), (2) Bladder cancer (EGFR, HRAS, MAPK3), (3) Endometrial cancer (EGFR, HRAS, MAPK3), (4) Melanoma (EGFR, HRAS, MAPK3), (5) Choline Metabolism in cancer (EGFR, HRAS, MAPK3, HIF1A), (6) Non-small cell lung cancer (EGFR, HRAS, MAPK3), (7) PD-L1 expression and PD-1 checkpoint pathway in cancer (EGFR, HIF1A, HRAS, MAPK3), (8) Renal cell carcinoma (H1F1A, HRAS, MAPK3), (9) Central Carbon metabolism in cancer (EGFR, HRAS, MAPK3, HIF1A). (ii). diagram shows the target genes has the connectivity in pathway: (1) Oxytocin signalling pathway (EGFR, GUCY1A1, GUCY1A2, GUCY1B1, HRAS, MAPK3, NPR1), (2) Gap Junction (EGFR, GUCY1A1, GUCY1A2, GUCY1B1, HRAS, MAPK3), (3) Long-term depression (EGFR, GUCY1A1, GUCY1A2, GUCY1B1, HRAS, MAPK3), (4) Circadian entrainment (EGFR, GUCY1A1, GUCY1A2, GUCY1B1, HRAS, MAPK3), and (5) Renin secretion (EGFR, GUCY1A1, GUCY1A2, GUCY1B1, NPR1).
Paper: Integrative Bioinformatics approaches to therapeutic gene target selection in various cancers for Nitroglycerin. Jayaprakash Chinnappan, et al. Sci Rep. 2021;11:22036. PMC8586365, F3
Pathway figure: Integrative Bioinformatics approaches to therapeutic gene target selection in various cancers for Nitroglycerin
